Thionazin
KEGG compound C19036

Properties:
* Formula: C8H13N2O3PS
* Exact mass: 248.0384
* Mol weight: 248.2392

Classification:
* Pesticides > Obsolete pesticides > Insecticides > Nematicides

Cross-references:
* CAS: 297-97-2
* PubChem: 124489708
* ChEBI: 82165
